POL32 Scer is required for Pol zeta-dependent translesion synthesis
GO-CAM causal activity model. Organism: Saccharomyces cerevisiae S288C.
Gene products: POL32

Activities:
1. DNA-directed DNA polymerase activity, enabled by POL32 [direct assay: PMID 18635534]
   part of: error-prone translesion synthesis [PMID 17681555]